GRSF1 (G-rich RNA sequence binding factor 1)
Signalling relations curated in SPIKE. Organism: Homo sapiens.

- Interacts with: FTSJ1 (Y2H) [PMID 17145710]